a beta-D-galactosyl-(1->4)-beta-D-glucosyl-(1<->1)-ceramide + CMP-N-acetyl-beta-neuraminate = a ganglioside GM3 + CMP + H(+)
Rhea reaction RHEA:78467

Left side:
- a beta-D-galactosyl-(1->4)-beta-D-glucosyl-(1<->1)-ceramide [β-D-galactosyl-(1→4)-β-D-glucosyl-(1↔1)-ceramide]: CHEBI:79208; formula C16H27NO13R2, charge 0; SMILES *C(=O)N[C@@H](CO[C@@H]1O[C@H](CO)[C@@H](O[C@@H]2O[C@H](CO)[C@H](O)[C@H](O)[C@H]2O)[C@H](O)[C@H]1O)[C@@H](*)O
- CMP-N-acetyl-beta-neuraminate [CMP-N-acetyl-β-neuraminate(2−)]: CHEBI:57812; formula C20H29N4O16P, charge -2; SMILES CC(=O)N[C@H]1[C@H]([C@H](O)[C@H](O)CO)O[C@](OP(=O)([O-])OC[C@H]2O[C@@H](n3ccc(N)nc3=O)[C@H](O)[C@@H]2O)(C(=O)[O-])C[C@@H]1O
Right side:
- a ganglioside GM3 [α-N-acetylneuraminyl-(2→3)-β-D-galactosyl-(1→4)-β-D-glucosyl-(1↔1)-ceramide(1−)]: CHEBI:79210; formula C27H43N2O21R2, charge -1; SMILES *C(=O)N[C@@H](CO[C@@H]1O[C@H](CO)[C@@H](O[C@@H]2O[C@H](CO)[C@H](O)[C@H](O[C@]3(C(=O)[O-])C[C@H](O)[C@@H](NC(C)=O)[C@H]([C@H](O)[C@H](O)CO)O3)[C@H]2O)[C@H](O)[C@H]1O)[C@@H](*)O
- CMP [cytidine 5'-monophosphate(2−)]: CHEBI:60377; formula C9H12N3O8P, charge -2; SMILES Nc1ccn([C@@H]2O[C@H](COP(=O)([O-])[O-])[C@@H](O)[C@H]2O)c(=O)n1
- H(+) [hydron]: CHEBI:15378; formula H, charge 1; SMILES [H+]
Reaction SMILES (left to right): *C(=O)N[C@@H](CO[C@@H]1O[C@H](CO)[C@@H](O[C@@H]2O[C@H](CO)[C@H](O)[C@H](O)[C@H]2O)[C@H](O)[C@H]1O)[C@@H](*)O.[H][C@@]1([C@H](O)[C@H](O)CO)O[C@](OP(=O)([O-])OC[C@H]2O[C@@H](N3C=CC(N)=NC3=O)[C@H](O)[C@@H]2O)(C(=O)[O-])C[C@H](O)[C@H]1NC(C)=O>>*C(=O)N[C@@H](CO[C@@H]1O[C@H](CO)[C@@H](O[C@@H]2O[C@H](CO)[C@H](O)[C@H](O[C@]3(C(=O)[O-])C[C@H](O)[C@@H](NC(C)=O)[C@]([H])([C@H](O)[C@H](O)CO)O3)[C@H]2O)[C@H](O)[C@H]1O)[C@@H](*)O.NC1=NC(=O)N([C@@H]2O[C@H](COP(=O)([O-])[O-])[C@@H](O)[C@H]2O)C=C1.[H+]
Status: approved, chemically balanced.
General form of 1 reaction(s):
- a beta-D-Gal-(1->4)-beta-D-Glc-(1<->1)-Cer(d18:1(4E)) + CMP-N-acetyl-beta-neuraminate = a ganglioside GM3 (d18:1(4E)) + CMP + H(+) (RHEA:18417)

Literature: PMID:9822625, PMID:16934889, PMID:3838172, PMID:10092602, PMID:9875239
